# acyl-lipid omega-3 desaturase
KEGG ortholog K10257
Symbol: FAD3, FAD7, FAD8, desB
EC: 1.14.19.25, 1.14.19.35, 1.14.19.36

## Functional classification
  KEGG Orthology (KO) > Brite Hierarchies > Protein families: metabolism > Lipid biosynthesis proteins
  Enzymes > 1. Oxidoreductases > 1.14  Acting on paired donors, with incorporation or reduction of molecular oxygen > 1.14.19  With oxidation of a pair of donors resulting in the reduction of O2 to two molecules of water > 1.14.19.25  acyl-lipid omega-3 desaturase (cytochrome b5)
  Enzymes > 1. Oxidoreductases > 1.14  Acting on paired donors, with incorporation or reduction of molecular oxygen > 1.14.19  With oxidation of a pair of donors resulting in the reduction of O2 to two molecules of water > 1.14.19.35  sn-2 acyl-lipid omega-3 desaturase (ferredoxin)
  Enzymes > 1. Oxidoreductases > 1.14  Acting on paired donors, with incorporation or reduction of molecular oxygen > 1.14.19  With oxidation of a pair of donors resulting in the reduction of O2 to two molecules of water > 1.14.19.36  sn-1 acyl-lipid omega-3 desaturase (ferredoxin)
  Lipid biosynthesis proteins > Desaturase > Omega

## Genes in model organisms
  Caenorhabditis elegans (nematode): fat-2, fat-1
  Arabidopsis thaliana (thale cress): FAD3, FAD7, FAD8
  Oryza sativa japonica (Japanese rice): 4332500, 4344389, 4349544, 4351253
  Synechocystis sp. PCC 6803: desB

## Cross-references
  GO: 0042389

## References
  Browse J et al. Mutants of Arabidopsis deficient in the synthesis of alpha-linolenate. Biochemical and genetic characterization of the endoplasmic reticulum linoleoyl desaturase. J Biol Chem 268:16345-51 (1993) PMID:8102138 [FAD3]
  Iba K et al. A gene encoding a chloroplast omega-3 fatty acid desaturase complements alterations in fatty acid desaturation and chloroplast copy number of the fad7 mutant of Arabidopsis thaliana. J Biol Chem 268:24099-105 (1993) PMID:8226956 [FAD7]
  Yadav NS et al. Cloning of higher plant omega-3 fatty acid desaturases. Plant Physiol 103:467-76 (1993) PMID:8029334
  Sakamoto T et al. Cloning of omega 3 desaturase from cyanobacteria and its use in altering the degree of membrane-lipid unsaturation. Plant Mol Biol 26:249-63 (1994) PMID:7524725 [desB]
  Spychalla JP et al. Identification of an animal omega-3 fatty acid desaturase by heterologous expression in Arabidopsis. Proc Natl Acad Sci U S A 94:1142-7 (1997) PMID:9037020
